Organism: Clostridium botulinum (strain Loch Maree / Type A3)

Sub-pathway: biotin from 7,8-diaminononanoate
Step 1 of 2: ATP-dependent dethiobiotin synthetase BioD, gene bioD (CLK_1701), UniProt B1KW07, EC 6.3.3.3
  (7R,8S)-7,8-diammoniononanoate + CO2 + ATP = (4R,5S)-dethiobiotin + ADP + phosphate + 3 H(+) [RHEA:15805]
  Cofactors: Mg(2+)
  Location: Cytoplasm
  Evidence for the pathway: by sequence model
Step 2 of 2: Biotin synthase, gene bioB (CLK_1702), UniProt B1KW08, EC 2.8.1.6
  (4R,5S)-dethiobiotin + (sulfur carrier)-SH + 2 reduced [2Fe-2S]-[ferredoxin] + 2 S-adenosyl-L-methionine = (sulfur carrier)-H + biotin + 2 5'-deoxyadenosine + 2 L-methionine + 2 oxidized [2Fe-2S]-[ferredoxin] [RHEA:22060]
  Cofactors: [4Fe-4S] cluster, [2Fe-2S] cluster
  Evidence for the pathway: by sequence model

Pathway: biotin biosynthesis (cofactor biosynthesis) in Clostridium botulinum (strain Loch Maree / Type A3).
